Curated chemical-gene interactions, Comparative Toxicogenomics Database (part 3 of 4)
Organism: Mus musculus

- [zinc chloride results in increased abundance of the compound] which results in increased expression of NTN3 mRNA (PMID 31588059)
- [zinc chloride results in increased abundance of the compound] which results in increased expression of OLFR908 mRNA (PMID 31588059)
- calphostin C inhibits the reaction [the compound promotes the reaction [OPRM1 protein binds to PRKCA protein]] (PMID 18652891)
- calphostin C inhibits the reaction [the compound promotes the reaction [OPRM1 protein binds to PRKCG protein]] (PMID 18652891)
- calphostin complex inhibits the reaction [the compound promotes the reaction [OPRM1 protein binds to PRKCG protein binds to RAF1 protein]] (PMID 21235400)
- N,N,N',N'-tetrakis(2-pyridylmethyl)ethylenediamine inhibits the reaction [the compound promotes the reaction [OPRM1 protein binds to PRKCG protein]] (PMID 18652891)
- N,N,N',N'-tetrakis(2-pyridylmethyl)ethylenediamine inhibits the reaction [the compound promotes the reaction [OPRM1 protein binds to PRKCG protein binds to RAF1 protein]] (PMID 21235400)
- N,N,N',N'-tetrakis(2-pyridylmethyl)ethylenediamine inhibits the reaction [the compound promotes the reaction [OPRM1 protein binds to RAF1 protein]] (PMID 21235400)
- RGS17 protein affects the reaction [the compound promotes the reaction [OPRM1 protein binds to PRKCG protein]] (PMID 18652891)
- [Tetradecanoylphorbol Acetate co-treated with Calcium] inhibits the reaction [the compound promotes the reaction [OPRM1 protein binds to PRKCG protein]] (PMID 18652891)
- Tetradecanoylphorbol Acetate inhibits the reaction [the compound promotes the reaction [OPRM1 protein binds to PRKCG protein]] (PMID 18652891)
- the compound inhibits the reaction [the compound promotes the reaction [OPRM1 protein binds to PRKCG protein]] (PMID 21235400)
- the compound inhibits the reaction [the compound promotes the reaction [OPRM1 protein binds to RAF1 protein]] (PMID 21235400)
- the compound promotes the reaction [OPRM1 protein binds to PRKCA protein] (PMID 18652891)
- the compound promotes the reaction [OPRM1 protein binds to PRKCB protein] (PMID 18652891)
- the compound promotes the reaction [OPRM1 protein binds to PRKCG protein] (PMID 18652891, 21235400)
- the compound promotes the reaction [OPRM1 protein binds to PRKCG protein binds to RAF1 protein] (PMID 21235400)
- the compound promotes the reaction [OPRM1 protein binds to RAF1 protein] (PMID 21235400)
- the compound promotes the reaction [OPRM1 protein binds to RGS17 protein] (PMID 18652891)
- [zinc chloride results in increased abundance of the compound] which results in increased expression of OR10Q12 mRNA (PMID 31588059)
- [zinc chloride results in increased abundance of the compound] which results in increased expression of OR13A22 mRNA (PMID 31588059)
- [zinc chloride results in increased abundance of the compound] which results in decreased expression of OR13A28 mRNA (PMID 31588059)
- [zinc chloride results in increased abundance of the compound] which results in increased expression of OR1E33 mRNA (PMID 31588059)
- [zinc chloride results in increased abundance of the compound] which results in increased expression of OR2AG2 mRNA (PMID 31588059)
- [zinc chloride results in increased abundance of the compound] which results in decreased expression of OR2H2C mRNA (PMID 31588059)
- [zinc chloride results in increased abundance of the compound] which results in decreased expression of OR3A1B mRNA (PMID 31588059)
- [zinc chloride results in increased abundance of the compound] which results in decreased expression of OR4C104 mRNA (PMID 31588059)
- [zinc chloride results in increased abundance of the compound] which results in decreased expression of OR4C12 mRNA (PMID 31588059)
- [zinc chloride results in increased abundance of the compound] which results in increased expression of OR4F62 mRNA (PMID 31588059)
- [zinc chloride results in increased abundance of the compound] which results in increased expression of OR51R1 mRNA (PMID 31588059)
- [zinc chloride results in increased abundance of the compound] which results in decreased expression of OR5P60 mRNA (PMID 31588059)
- [zinc chloride results in increased abundance of the compound] which results in decreased expression of OR5W10 mRNA (PMID 31588059)
- [zinc chloride results in increased abundance of the compound] which results in decreased expression of OR5W22 mRNA (PMID 31588059)
- [zinc chloride results in increased abundance of the compound] which results in increased expression of OR6C215 mRNA (PMID 31588059)
- [zinc chloride results in increased abundance of the compound] which results in increased expression of OR6C219 mRNA (PMID 31588059)
- [zinc chloride results in increased abundance of the compound] which results in increased expression of OR6Z1 mRNA (PMID 31588059)
- [zinc chloride results in increased abundance of the compound] which results in increased expression of OR8B39 mRNA (PMID 31588059)
- [zinc chloride results in increased abundance of the compound] which results in increased expression of OR8B44 mRNA (PMID 31588059)
- [zinc chloride results in increased abundance of the compound] which results in increased expression of OR8C15 mRNA (PMID 31588059)
- [zinc chloride results in increased abundance of the compound] which results in increased expression of OR9S23 mRNA (PMID 31588059)
- PARP1 protein affects the reaction [the compound results in decreased abundance of Adenosine Triphosphate] (PMID 17728843)
- PARP1 protein affects the reaction [the compound results in decreased uptake of Excitatory Amino Acid Agents] (PMID 17728843)
- the compound inhibits the reaction [sodium arsenite results in decreased activity of PARP1 protein] (PMID 26443841)
- [Methionine co-treated with Choline co-treated with Folic Acid co-treated with Betaine co-treated with Vitamin B 12 co-treated with the compound] results in increased expression of PER2 mRNA (PMID 33549593)
- [the compound Sulfate results in increased abundance of the compound] which results in decreased expression of PER2 mRNA (PMID 36450499)
- [the compound Acetate results in increased abundance of the compound] inhibits the reaction [[lead acetate results in increased abundance of Lead] which results in decreased expression of PFKM protein] (PMID 34508822)
- [the compound deficiency promotes the reaction [TRP53 gene mutant form results in increased susceptibility to nitrosobenzylmethylamine]] which results in increased expression of PJA1 mRNA (PMID 12517797)
- 4-aminobenzoyl-glycyl-prolyl-leucyl-alanine hydroxamic acid inhibits the reaction [the compound results in increased expression of PLAT mRNA] (PMID 21615740)
- 4-aminobenzoyl-glycyl-prolyl-leucyl-alanine hydroxamic acid inhibits the reaction [the compound results in increased expression of PLAT protein] (PMID 21615740)
- 4-aminophenylmercuriacetate inhibits the reaction [the compound results in increased expression of PLAT mRNA] (PMID 21615740)
- 4-aminophenylmercuriacetate inhibits the reaction [the compound results in increased expression of PLAT protein] (PMID 21615740)
- Edetic Acid inhibits the reaction [the compound results in increased expression of PLAT mRNA] (PMID 21615740)
- Edetic Acid inhibits the reaction [the compound results in increased expression of PLAT protein] (PMID 21615740)
- Edetic Acid inhibits the reaction [the compound results in increased secretion of PLAT protein] (PMID 21615740)
- Go 6976 inhibits the reaction [the compound results in increased expression of PLAT mRNA] (PMID 21615740)
- Go 6976 inhibits the reaction [the compound results in increased expression of PLAT protein] (PMID 21615740)
- N-(2(R)-2-(hydroxamidocarbonylmethyl)-4-methylpentanoyl)-L-tryptophan methylamide inhibits the reaction [the compound results in increased expression of PLAT mRNA] (PMID 21615740)
- N-(2(R)-2-(hydroxamidocarbonylmethyl)-4-methylpentanoyl)-L-tryptophan methylamide inhibits the reaction [the compound results in increased expression of PLAT protein] (PMID 21615740)
- staurosporine aglycone inhibits the reaction [the compound results in increased expression of PLAT mRNA] (PMID 21615740)
- staurosporine aglycone inhibits the reaction [the compound results in increased expression of PLAT protein] (PMID 21615740)
- Tetanus Toxin inhibits the reaction [the compound results in increased secretion of PLAT protein] (PMID 21615740)
- the compound results in increased expression of and results in increased activity of PLAT protein (PMID 21615740)
- 4-aminobenzoyl-glycyl-prolyl-leucyl-alanine hydroxamic acid inhibits the reaction [the compound results in increased expression of PLG mRNA] (PMID 21615740)
- 4-aminobenzoyl-glycyl-prolyl-leucyl-alanine hydroxamic acid inhibits the reaction [the compound results in increased expression of PLG protein] (PMID 21615740)
- 4-aminophenylmercuriacetate inhibits the reaction [the compound results in increased expression of PLG mRNA] (PMID 21615740)
- 4-aminophenylmercuriacetate inhibits the reaction [the compound results in increased expression of PLG protein] (PMID 21615740)
- Edetic Acid inhibits the reaction [the compound results in increased expression of PLG mRNA] (PMID 21615740)
- Edetic Acid inhibits the reaction [the compound results in increased expression of PLG protein] (PMID 21615740)
- Go 6976 inhibits the reaction [the compound results in increased expression of PLG mRNA] (PMID 21615740)
- Go 6976 inhibits the reaction [the compound results in increased expression of PLG protein] (PMID 21615740)
- N-(2(R)-2-(hydroxamidocarbonylmethyl)-4-methylpentanoyl)-L-tryptophan methylamide inhibits the reaction [the compound results in increased expression of PLG mRNA] (PMID 21615740)
- N-(2(R)-2-(hydroxamidocarbonylmethyl)-4-methylpentanoyl)-L-tryptophan methylamide inhibits the reaction [the compound results in increased expression of PLG protein] (PMID 21615740)
- staurosporine aglycone inhibits the reaction [the compound results in increased expression of PLG mRNA] (PMID 21615740)
- staurosporine aglycone inhibits the reaction [the compound results in increased expression of PLG protein] (PMID 21615740)
- [the compound deficiency promotes the reaction [TRP53 gene mutant form results in increased susceptibility to nitrosobenzylmethylamine]] which results in increased expression of PNMT mRNA (PMID 12517797)
- [Ethanol co-treated with the compound] results in increased expression of PPARA mRNA (PMID 19637192)
- [the compound deficiency co-treated with Ethanol] results in decreased expression of PPARA mRNA (PMID 24155903)
- the compound inhibits the reaction [Ethanol results in decreased expression of and results in decreased activity of PPARA protein] (PMID 19637192)
- [Methionine co-treated with Choline co-treated with Folic Acid co-treated with Betaine co-treated with Vitamin B 12 co-treated with the compound] results in decreased expression of PPP1R3G mRNA (PMID 33549593)
- PRNP protein affects the localization of the compound (PMID 19486831)
- PRNP protein results in decreased susceptibility to the compound (PMID 19486831)
- [Methionine co-treated with Choline co-treated with Folic Acid co-treated with Betaine co-treated with Vitamin B 12 co-treated with the compound co-treated with Phenobarbital] results in increased expression of PRSS8 mRNA (PMID 33549593)
- PSEN1 protein results in increased uptake of the compound (PMID 21239495)
- PTGS2 gene mutant form promotes the reaction [the compound deficiency results in increased expression of RELA protein modified form] (PMID 20857495)
- PTGS2 gene mutant form promotes the reaction [the compound deficiency results in increased expression of S100A8 mRNA] (PMID 20857495)
- PTGS2 gene mutant form promotes the reaction [the compound deficiency results in increased expression of S100A8 protein] (PMID 20857495)
- PTGS2 gene mutant form promotes the reaction [the compound deficiency results in increased expression of S100A9 mRNA] (PMID 20857495)
- PTGS2 gene mutant form promotes the reaction [the compound deficiency results in increased expression of S100A9 protein] (PMID 20857495)
- PTGS2 protein results in decreased susceptibility to the compound deficiency (PMID 17985342)
- the compound deficiency inhibits the reaction [PTGS2 gene mutant form results in decreased susceptibility to 4-Nitroquinoline-1-oxide] (PMID 20857495)
- the compound deficiency inhibits the reaction [PTGS2 gene mutant form results in decreased susceptibility to nitrosobenzylmethylamine] (PMID 17985342, 20857495)
- the compound inhibits the reaction [PTGS2 gene mutant form promotes the reaction [the compound deficiency results in increased expression of RELA protein modified form]] (PMID 20857495)
- the compound inhibits the reaction [PTGS2 gene mutant form promotes the reaction [the compound deficiency results in increased expression of S100A8 mRNA]] (PMID 20857495)
- the compound inhibits the reaction [PTGS2 gene mutant form promotes the reaction [the compound deficiency results in increased expression of S100A8 protein]] (PMID 20857495)
- the compound inhibits the reaction [PTGS2 gene mutant form promotes the reaction [the compound deficiency results in increased expression of S100A9 mRNA]] (PMID 20857495)
- the compound inhibits the reaction [PTGS2 gene mutant form promotes the reaction [the compound deficiency results in increased expression of S100A9 protein]] (PMID 20857495)
- [the compound co-treated with pyrithione] results in decreased activity of PTPN1 protein (PMID 22374166)
- [Copper co-treated with Lead co-treated with Cadmium co-treated with the compound co-treated with Mercury co-treated with Chromium co-treated with Manganese co-treated with Nickel] results in increased expression of RELA protein (PMID 28035397)
- [the compound co-treated with Nickel co-treated with Cobalt] affects the reaction [Dietary Fats affects the expression of RELA mRNA] (PMID 23503329)
- [Methionine co-treated with Choline co-treated with Folic Acid co-treated with Betaine co-treated with Vitamin B 12 co-treated with the compound] results in decreased expression of RFX4 mRNA (PMID 33549593)
- [Methionine co-treated with Choline co-treated with Folic Acid co-treated with Betaine co-treated with Vitamin B 12 co-treated with the compound] results in decreased expression of RGS16 mRNA (PMID 33549593)
- [the compound deficiency promotes the reaction [TRP53 gene mutant form results in increased susceptibility to nitrosobenzylmethylamine]] which results in increased expression of RNASEL mRNA (PMID 12517797)
- [Methionine co-treated with Choline co-treated with Folic Acid co-treated with Betaine co-treated with Vitamin B 12 co-treated with the compound co-treated with Phenobarbital] results in increased expression of RRM2 mRNA (PMID 33549593)
- [Methionine co-treated with Choline co-treated with Folic Acid co-treated with Betaine co-treated with Vitamin B 12 co-treated with the compound co-treated with Phenobarbital] results in increased expression of S100A8 mRNA (PMID 33549593)
- [zinc chloride results in increased abundance of the compound] which results in increased expression of SALL1 mRNA (PMID 31588059)
- [the compound deficiency co-treated with Ethanol] affects the expression of SCD1 mRNA (PMID 24155903)
- [the compound deficiency promotes the reaction [TRP53 gene mutant form results in increased susceptibility to nitrosobenzylmethylamine]] which results in increased expression of SDF4 mRNA (PMID 12517797)
- [the compound Acetate results in increased abundance of the compound] inhibits the reaction [[lead acetate results in increased abundance of Lead] which results in increased expression of SLC16A3 protein] (PMID 34508822)
- Acetylcysteine affects the reaction [SLC1A1 protein affects the transport of the compound] (PMID 22575539)
- SLC1A1 protein affects the transport of the compound (PMID 22575539)
- [Methionine co-treated with Choline co-treated with Folic Acid co-treated with Betaine co-treated with Vitamin B 12 co-treated with the compound] results in decreased expression of SLC25A30 mRNA (PMID 33549593)
- [the compound Acetate results in increased abundance of the compound] inhibits the reaction [[lead acetate results in increased abundance of Lead] which results in decreased expression of SLC2A1 protein] (PMID 34508822)
- SLC30A1 protein results in decreased uptake of the compound (PMID 19288494)
- [Dexamethasone results in increased expression of SLC30A2] which results in decreased abundance of the compound (PMID 20133611)
- SLC30A3 gene mutant form inhibits the reaction [Estradiol results in decreased abundance of the compound] (PMID 14681234)
- SLC30A3 protein affects the secretion of the compound (PMID 17949919)
- Cadmium Chloride inhibits the reaction [SLC39A1 protein results in increased uptake of the compound] (PMID 25089007)
- cobaltous chloride inhibits the reaction [SLC39A1 protein results in increased uptake of the compound] (PMID 25089007)
- ferrous chloride inhibits the reaction [SLC39A1 protein results in increased uptake of the compound] (PMID 25089007)
- nickel chloride inhibits the reaction [SLC39A1 protein results in increased uptake of the compound] (PMID 25089007)
- SLC39A1 protein affects the metabolism of the compound (PMID 16652366)
- SLC39A1 protein results in increased uptake of the compound (PMID 14525987, 15322118, 25089007)
- the compound inhibits the reaction [N,N,N',N'-tetrakis(2-pyridylmethyl)ethylenediamine results in increased expression of SLC39A10 mRNA] (PMID 21738690)
- the compound inhibits the reaction [the compound deficiency results in increased expression of SLC39A10 mRNA] (PMID 21738690)
- the compound inhibits the reaction [the compound deficiency results in increased expression of SLC39A10 protein] (PMID 21738690)
- SLC39A13 protein affects the localization of the compound (PMID 18985159)
- SLC39A14 protein affects the import of the compound (PMID 15863613)
- SLC39A14 protein results in increased import of the compound (PMID 22898811)
- SLC39A14 protein results in increased uptake of the compound (PMID 15794747, 16950869)
- SLC39A2 protein results in increased uptake of the compound (PMID 14525987, 15322118)
- SLC39A3 protein affects the metabolism of the compound (PMID 16652366)
- SLC39A3 protein results in increased uptake of the compound (PMID 14525987, 15322118)
- Cycloheximide inhibits the reaction [the compound deficiency results in increased expression of SLC39A4 mRNA] (PMID 18020946)
- Cycloheximide inhibits the reaction [the compound results in decreased expression of SLC39A4 mRNA] (PMID 18020946)
- Dactinomycin inhibits the reaction [the compound deficiency results in increased expression of SLC39A4 mRNA] (PMID 18020946)
- Dactinomycin inhibits the reaction [the compound results in decreased expression of SLC39A4 mRNA] (PMID 18020946)
- SLC39A4 gene mutant form results in increased susceptibility to the compound deficiency (PMID 17483098)
- SLC39A4 protein results in increased uptake of the compound (PMID 12801924, 14709598, 15322118)
- the compound affects the localization of and results in increased degradation of SLC39A4 protein (PMID 18020946)
- the compound deficiency results in increased expression of and results in increased stability of SLC39A4 mRNA (PMID 18020946)
- the compound inhibits the reaction [the compound deficiency results in increased expression of and results in increased stability of SLC39A4 mRNA] (PMID 18020946)
- the compound inhibits the reaction [the compound deficiency results in increased expression of SLC39A4 mRNA] (PMID 12801924)
- the compound inhibits the reaction [the compound deficiency results in increased expression of SLC39A4 protein] (PMID 18020946)
- SLC39A5 protein results in increased uptake of the compound (PMID 15322118)
- SLC39A6 protein inhibits the reaction [Lipopolysaccharides results in decreased abundance of the compound] (PMID 16892068)
- Bicarbonates affects the reaction [SLC39A8 protein results in increased uptake of the compound] (PMID 27956349)
- Cadmium inhibits the reaction [SLC39A8 protein results in increased uptake of the compound] (PMID 27956349)
- Cobalt inhibits the reaction [SLC39A8 protein results in increased uptake of the compound] (PMID 27956349)
- Copper inhibits the reaction [SLC39A8 protein results in increased uptake of the compound] (PMID 27956349)
- Iron inhibits the reaction [SLC39A8 protein results in increased uptake of the compound] (PMID 27956349)
- Nickel inhibits the reaction [SLC39A8 protein results in increased uptake of the compound] (PMID 27956349)
- SLC39A8 protein results in increased uptake of the compound (PMID 27956349)
- the compound inhibits the reaction [arsenite inhibits the reaction [TGFB2 protein affects the localization of SMAD2 protein]] (PMID 26354774)
- the compound inhibits the reaction [monomethylarsonous acid inhibits the reaction [TGFB2 protein affects the localization of SMAD2 protein]] (PMID 26354774)
- the compound results in increased stability of and results in increased activity of SMAD2 protein (PMID 26354774)
- the compound inhibits the reaction [arsenite inhibits the reaction [TGFB2 protein affects the localization of SMAD3 protein]] (PMID 26354774)
- the compound inhibits the reaction [monomethylarsonous acid inhibits the reaction [TGFB2 protein affects the localization of SMAD3 protein]] (PMID 26354774)
- the compound results in increased stability of and results in increased activity of SMAD3 protein (PMID 26354774)
- the compound affects the reaction [Botulinum Toxins, Type A results in increased cleavage of SNAP25 protein] (PMID 11181932)
- [Methionine co-treated with Choline co-treated with Folic Acid co-treated with Betaine co-treated with Vitamin B 12 co-treated with the compound] results in decreased expression of SOCS2 mRNA (PMID 33549593)
- [the compound Acetate results in increased abundance of the compound] inhibits the reaction [[lead acetate results in increased abundance of Lead] which results in decreased activity of SOD1 protein] (PMID 34508822)
- [the compound deficiency co-treated with Ethanol] results in decreased expression of SOD1 protein (PMID 24155903)
- [the compound deficiency promotes the reaction [TRP53 gene mutant form results in increased susceptibility to nitrosobenzylmethylamine]] which results in increased expression of SPINK1 mRNA (PMID 12517797)
- the compound results in increased phosphorylation of and results in increased activity of SRC protein (PMID 11983694)
- [Methionine co-treated with Choline co-treated with Folic Acid co-treated with Betaine co-treated with Vitamin B 12 co-treated with the compound co-treated with Phenobarbital] results in increased expression of SULT1E1 mRNA (PMID 33549593)
- Acetylcysteine inhibits the reaction [the compound deficiency results in increased expression of TFRC protein] (PMID 18073202)
- etiron promotes the reaction [the compound deficiency results in increased expression of TFRC protein] (PMID 18073202)
- N-((3-(aminomethyl)phenyl)methyl)ethanimidamide promotes the reaction [the compound deficiency results in increased expression of TFRC protein] (PMID 18073202)
- [the compound deficiency results in increased abundance of Iron] which results in increased expression of TFRC mRNA (PMID 18073202)
- [the compound deficiency results in increased abundance of Iron] which results in increased expression of TFRC protein (PMID 18073202)
- [the compound binds to calcium silicate] which results in increased expression of TGFB1 mRNA (PMID 23483914)
- the compound deficiency promotes the reaction [Dietary Fats results in increased expression of TNF protein] (PMID 27370414)
- the compound inhibits the reaction [Dietary Fats results in increased expression of TNF protein] (PMID 27370414)
- [the compound deficiency co-treated with Ethanol] results in increased expression of TNFRSF1A protein (PMID 24155903)
- [the compound deficiency promotes the reaction [TRP53 gene mutant form results in increased susceptibility to nitrosobenzylmethylamine]] which results in increased expression of TNFRSF8 mRNA (PMID 12517797)
- [zinc chloride results in increased abundance of the compound] which results in increased expression of TNFSF14 mRNA (PMID 31588059)
- [the compound deficiency promotes the reaction [TRP53 gene mutant form results in increased susceptibility to nitrosobenzylmethylamine]] which results in increased expression of TNFSF4 mRNA (PMID 12517797)
- the compound inhibits the reaction [Doxorubicin results in increased secretion of TNNT2 protein] (PMID 17382496)
- Acetylcysteine inhibits the reaction [the compound results in increased expression of TRP53 protein] (PMID 11864783)
- TRP53 protein results in decreased susceptibility to the compound deficiency (PMID 12517797)
- TRP53 protein results in decreased susceptibility to [the compound deficiency co-treated with nitrosobenzylmethylamine] (PMID 12517797)
- the compound deficiency promotes the reaction [TRP53 gene mutant form results in increased susceptibility to nitrosobenzylmethylamine] (PMID 12517797)
- [the compound deficiency promotes the reaction [TRP53 gene mutant form results in increased susceptibility to nitrosobenzylmethylamine]] which results in decreased expression of WNT10B mRNA (PMID 12517797)
- TRPA1 protein affects the susceptibility to the compound (PMID 20133428)
- TRPM7 gene mutant form results in decreased abundance of the compound (PMID 30770447)
- TRPM7 protein results in increased transport of the compound (PMID 30770447)
- [zinc chloride results in increased abundance of the compound] inhibits the reaction [Hydrocortisone results in increased expression of TSC22D3 mRNA] (PMID 29957541)
- [zinc chloride results in increased abundance of the compound] which results in increased expression of TTR mRNA (PMID 31588059)
- [the compound deficiency co-treated with Ethanol] results in increased expression of TXN protein (PMID 24155903)
- the compound inhibits the reaction [Edetic Acid results in increased activity of TXNRD3 protein] (PMID 16774913)
- [Methionine co-treated with Choline co-treated with Folic Acid co-treated with Betaine co-treated with Vitamin B 12 co-treated with the compound] results in decreased expression of ULK1 mRNA (PMID 33549593)
- [Methionine co-treated with Choline co-treated with Folic Acid co-treated with Betaine co-treated with Vitamin B 12 co-treated with the compound] results in increased expression of USP2 mRNA (PMID 33549593)
- the compound deficiency promotes the reaction [Dietary Fats results in increased expression of VCAM1 protein] (PMID 27370414)
- the compound inhibits the reaction [Dietary Fats results in increased expression of VCAM1 protein] (PMID 27370414)
- [Methionine co-treated with Choline co-treated with Folic Acid co-treated with Betaine co-treated with Vitamin B 12 co-treated with the compound] results in decreased expression of VNN1 mRNA (PMID 33549593)

Effects on cell and tissue processes:
- TRPA1 protein affects the reaction [the compound results in decreased aerobic respiration], in Lung (PMID 20133428)
- the compound results in decreased aerobic respiration, in Lung (PMID 20133428)
- the compound deficiency promotes the reaction [Dietary Fats affects aorta morphogenesis], in Aorta (PMID 27370414)

Compound: Zinc (MeSH D015032)
